# pheV

Organism: Escherichia coli K-12 MG1655
Source: RegulonDB 14.5
Location: 3110366-3110441, forward strand
Promoter sequences: the transcription start is the capital letter

Genes in order:
1. pheV (b2967): tRNA-Phe(GAA)

Transcription units:
- pheV, from promoter pheVp (sigma70), start -1 from pheV, sequence gcagtaaattgaagaaatttgattgacgagacgaggcgaatcaggtttaatgcgccccgtTgcccggatagctcagtcggt; activated by Fis; ends at a mapped terminator. Strong evidence, PMID 12000793.
